MNXR186161: reaction in the MetaNetX namespace

Reaction: 2-oxoglutarate (MNXM1368744) + O2 (MNXM735438) + N3-fumaramoyl-DAP-DdaD (MNXM744198) = CO2 (MNXM13) + succinate (MNXM25) + N-3-epoxysuccinamoyl-DAP-DdaD (MNXM744298)
Mass and charge balanced.
EC numbers: 1.14.11.M2

The same reaction in each source database:
- ModelSEED rxn45195: O2 + 2-Oxoglutarate + N3-fumaramoyl-DAP-DdaD = CO2 + Succinate + N-3-epoxysuccinamoyl-DAP-DdaD
